CCL11
Type: peptide

Targets:
CCR2 [CCR2] (agonist, partial agonist; pIC50 7.1-7.7; human; PMID 12554737, 15207250)
CCR3 [CCR3] (agonist, full agonist; pKi 9.7-10.0; human; PMID 8642344)
CCR3 [CCR3] (agonist, full agonist, selective; pIC50 8.7-9.0; human; PMID 9276730, 10488147, 16339911, 12761559, 10854442)
CCR5 [CCR5] (agonist, full agonist; pIC50 7.7; human; PMID 10477718)
CXCR3 [CXCR3] (antagonist, selective; pKi 7.2; human; PMID 9660793)